MNXR142810: Dolichyl-phosphate-glucose-glycolipid alpha-glucosyltransferase (uterus)

Reaction: Dolichyl beta-D-glucosyl phosphate, human uterine homolog + (alpha-D-Glucosyl)2-(alpha-D-mannosyl)8-beta-D-mannosyl-diacetylchitobiosyldiphosphodolichol, human uterine homolog = Dolichol phosphate, human uterine homolog + (alpha-D-Glucosyl)3-(alpha-D-mannosyl)8-beta-D-mannosyl-diacetylchitobiosyldiphosphodolichol, human uterine homolog
Not balanced or not checked.
Compounds:
- Dolichyl beta-D-glucosyl phosphate, human uterine homolog (MNXM1103973; biggM:dolglcp_U), C31H55O9P, charge 0, SMILES CC(C)=CCC/C(C)=C/CC/C(C)=C/CC/C(C)=C\CCC(C)CCOP(=O)(O)O[C@@H]1O[C@H](CO)[C@@H](O)[C@H](O)[C@H]1O
- (alpha-D-Glucosyl)2-(alpha-D-mannosyl)8-beta-D-mannosyl-diacetylchitobiosyldiphosphodolichol, human uterine homolog (MNXM9440; biggM:g2m8mpdol_U)
- Dolichol phosphate, human uterine homolog (MNXM1107956; biggM:dolp_U), C25H43O4P, charge -2, SMILES CC(C)=CCC/C(C)=C/CC/C(C)=C/CC/C(C)=C\CCC(C)CCOP(=O)([O-])[O-]
- (alpha-D-Glucosyl)3-(alpha-D-mannosyl)8-beta-D-mannosyl-diacetylchitobiosyldiphosphodolichol, human uterine homolog (MNXM9442; biggM:g3m8mpdol_U)

The same reaction in each source database:
- BiGG DOLPGT3_Uer (Dolichyl-phosphate-glucose-glycolipid alpha-glucosyltransferase (uterus)): H+ + 0.1 Dolichol phosphate, human uterine homolog + 0.1 (alpha-D-Glucosyl)3-(alpha-D-mannosyl)8-beta-D-mannosyl-diacetylchitobiosyldiphosphodolichol, human uterine homolog = 0.1 Dolichyl beta-D-glucosyl phosphate, human uterine homolog + 0.1 (alpha-D-Glucosyl)2-(alpha-D-mannosyl)8-beta-D-mannosyl-diacetylchitobiosyldiphosphodolichol, human uterine homolog
